Kinase inhibitors targeting the PI3K/AKT/mTOR pathway enhance the efficacy of PARP inhibitors in ovarian cancer
Enhancing PARP inhibitor efficacy in ovarian cancer: targeting the PI3K/AKT/mTOR pathway. Yixuan Wang, et al. J Ovarian Res. 2026;19(NA). PMC12903312, F3

Kinase inhibitors targeting the PI3K/AKT/mTOR pathway enhance the efficacy of PARP inhibitors in ovarian cancer. This schematic illustrates the molecular crosstalk between RTKs and the PI3K/AKT/mTOR signaling axis, highlighting key downstream effectors such as ERK, mTOR, and DNA damage repair mechanisms. Kinase inhibitors, including neratinib, anlotinib, brigatinib, and crizotinib, act at various nodes within this pathway to downregulate pro-survival signals and augment PARP inhibitor–induced cytotoxicity. Neratinib (targeting ERBB1/2/4) and anlotinib (a multi-RTK inhibitor) impair EMT and CSC maintenance by modulating AKT and mTOR activities. Brigatinib inhibits FAK and EphA2, suppressing both PI3K/AKT and MAPK/ERK cascades, while crizotinib targets c-MET to further reduce DNA repair capacity and drive apoptosis. The combinations activate ATM/AMPK signaling, reduce RAD51 and BCL-XL expression, enhance γH2AX and CHK2 signaling, and promote transcriptional upregulation of pro-apoptotic genes. These synergistic interactions collectively lead to impaired DNA repair, apoptosis, cell cycle arrest, and suppression of tumor cell proliferation, migration, and therapy resistance, offering a promising therapeutic approach in PARP inhibitor-resistant ovarian cancer

Automatic matches of the figure's words to Homo sapiens gene names (unchecked): EIF2A, ATG5, ERBB2, ERBB4, ATM, MTOR, EPHA2, ALK, SOX2, ALDH1A1, RAD51
